A drug group

Class
  Neuropsychiatric agent
  DG01472  Dopamine agonist
  DG01468  Dopamine D2-receptor agonist
  DG01964  Ergot alkaloid

The drug group described above: Lergotrile
KEGG drug group DG01319

Members
  D04693  Lergotrile (USAN/INN)
  D04694  Lergotrile mesylate (USAN)
